# acetyl-CoA carboxylase

Organism: Escherichia coli K-12

## Subunits
Acetyl-coenzyme A carboxylase carboxyl transferase subunit alpha (accA, UniProt P0ABD5), 2 copies, EC 6.4.1.2. Involved in acetyl-CoA carboxylase activity. Component of the acetyl coenzyme A carboxylase (ACC) complex. First, biotin carboxylase catalyzes the carboxylation of biotin on its carrier protein (BCCP) and then the CO(2) group is transferred by the carboxyltransferase to acetyl-CoA to form malonyl-CoA.
Acetyl-coenzyme A carboxylase carboxyl transferase subunit beta (accD, UniProt P0A9Q5), 2 copies, EC 6.4.1.2. Involved in acetyl-CoA carboxylase activity. Controls translation of mRNA for both itself and the alpha-subunit (accA) by binding to a probable hairpin in the 5' of the mRNA. Binding to mRNA inhibits translation; this is partially relieved by acetyl-CoA. Increasing amounts of mRNA also inhibit enzyme activity.
Biotin carboxylase (accC, UniProt P24182), 2 copies, EC 6.3.4.14; 6.4.1.2. Involved in ligase activity. This protein is a component of the acetyl coenzyme A carboxylase complex; first, biotin carboxylase catalyzes the carboxylation of the carrier protein and then the transcarboxylase transfers the carboxyl group to form malonyl-CoA.
Biotin carboxyl carrier protein of acetyl-CoA carboxylase (accB, UniProt P0ABD8), 2 copies. Involved in acetyl-CoA carboxylase activity. This protein is a component of the acetyl coenzyme A carboxylase complex; first, biotin carboxylase catalyzes the carboxylation of the carrier protein and then the transcarboxylase transfers the carboxyl group to form malonyl-CoA.

## Reactions catalysed
a biotinylated [BCCP dimer] + Adenosine triphosphate + Hydrogen carbonate => carboxylated-biotinylated [BCCP dimer] + Hydrogen Ion + Adenosine diphosphate + Phosphate